Reaction: long-chain-primary-alcohol:NADP+ oxidoreductase (CoA-acylating)
KEGG reaction R09470

[Equation]
Long-chain acyl-CoA + 2 NADPH + 2 H+ <=> Primary alcohol + 2 NADP+ + CoA

[Compounds]
- NADPH (C00005, C21H30N7O17P3)
- NADP+ (C00006, C21H29N7O17P3)
- CoA (C00010, C21H36N7O16P3S)
- H+ (C00080, H)
- Primary alcohol (C00226, CH3OR)
- Long-chain acyl-CoA (C02843, C23H38N7O17P3S(CH2)2n)

[Substrate-product pairs]
- NADPH / NADP+ (RC00001)
- CoA / Long-chain acyl-CoA (RC00004)

[Enzymes]
- alcohol-forming fatty acyl-CoA reductase (NADPH) (EC 1.2.1.84)

[Comment]
- fatty acyl-CoA reductase (alcohol-forming)

[Cross-references]
- RHEA: 36306
